Thermodynamics of the reactions of glutamate dehydrogenase (NADP+) (EC 1.4.1.4), NIST TECRDB

L-glutamate(aq) + NADP(aq) + H2O(l) = 2-oxoglutarate(aq) + NADPH(aq) + ammonia(aq)
  Engel P.C.; Dalziel K.; Biochem. J.; 105 691 (1967). Method: spectrophotometry. Buffer: phosphate.
  - K' 5.04E-07, T 300.15 K, pH 6.92, I 0.134 M, rating A
  - K' 6.34E-07, T 303.15 K, pH 6.95, I 0.134 M, rating A
  - K' 9.03E-07, T 303.15 K, pH 6.91, I 0.471 M, rating A
  - K' 8.08E-07, T 303.15 K, pH 6.79, I 0.471 M, rating A
  - K' 1.1E-06, T 298.1 K, pH 7, I 0.47 M, rating A
  - K' 1.2E-06, T 300.1 K, pH 7, I 0.47 M, rating A
  - K' 2E-06, T 305.1 K, pH 7, I 0.47 M, rating A
  - K' 3.2E-06, T 309.8 K, pH 7, I 0.47 M, rating A
  - K' 3.6E-06, T 311.1 K, pH 7, I 0.47 M, rating A
  - K' 2.09E-07, T 300.15 K, pH 6.93, I 0.026 M, rating A
  - K' 2.91E-07, T 300.15 K, pH 6.94, I 0.054 M, rating A
  - K' 3.83E-07, T 303.15 K, pH 6.96, I 0.067 M, rating A
  - K' 3.67E-07, T 303.15 K, pH 6.93, I 0.067 M, rating A
  - K' 4.96E-07, T 303.15 K, pH 6.97, I 0.091 M, rating A
  - K' 5.22E-07, T 303.15 K, pH 6.96, I 0.112 M, rating A
  - K' 5.92E-07, T 300.15 K, pH 6.92, I 0.134 M, rating A
  - K' 1.16E-06, T 303.15 K, pH 6.99, I 0.471 M, rating A
  - K' 2.59E-07, T 300.15 K, pH 6.9, I 0.054 M, rating A
  - K' 5.55E-07, T 300.15 K, pH 6.97, I 0.112 M, rating A